Text mining of the figure suggests these Homo sapiens genes: RBP2, PLIN2, APOC3, AGPAT2, GOT2, MOGAT2, APOB, SCD, PLB1, LRAT, SLC27A4, MTTP, ACSL3, PCK1, ACAA1
Text mining of the figure suggests these Mus musculus genes: Rbp2, Plin2, Apoc3, Agpat2, Got2, Mogat2, Apob, Plb1, Lrat, Slc27a4, Mttp, Acsl3, Pck1, Apoa1

Caption: Genetic network and functions of PSGs (positively selected genes) related with the KEGG pathway of the PPAR signaling pathway, fat digestion and absorption, vitamin digestion and absorption. Functions were defined using Gene Ontology (GO) and the Kyoto Encyclopedia of Genes and Genomes (KEGG) annotations and the network was constructed by ClueGO and the CluePeidia plugin in Cytoscape. Each solid circle represents a gene or a functional category, the colored line show ontology relations. APOA1: Apolipoprotein A1; APOA4: Apolipoprotein A4; APOB: Apolipoprotein B; AGPAT2: 1-acylglycerol-3-phosphate O-acyltransferase 2; MTTP: microsomal triglyceride transfer protein; MOGAT2: monoacylglycerol O-acyltransferase 2; NPC1L1: Niemann-Pick C1-Like 1; FABP1: Fatty acid binding protein 1; GOT2: glutamic-oxaloacetic transaminase 2; SCD: stearoyl-CoA desaturase; APOC3: Apolipoprotein C3; SLC27A4: solute carrier family 27 member 4; ACSL3: acyl-CoA synthetase long chain family member 3; ACSL5: acyl-CoA synthetase long chain family member 5; ACAA1: Acetyl-CoA acyltransferase 1; PCK1: Phosphoenolpyruvate carboxykinase 1; PLIN1: Perilipin 1; PLIN2: Perilipin 2; PLA2G2F: phospholipase A2 group IIF; and PLB1: phospholipase B1.
Paper: Transcriptomic Responses in the Livers and Jejunal Mucosa of Pigs under Different Feeding Frequencies. He Zhang, et al. Animals (Basel). 2019 Sep;9(9):675. PMC6769473, F3
Pathway figure: Genetic network and functions of PSGs (positively selected genes) related with the KEGG pathway of the PPAR signaling pathway, fat digestion and absorption, vitamin digestion and absorption
